Organism: Homo sapiens

Regulation collected from pathway and interaction resources:
- PRKCA (Protein kinase C alpha type) acts on [this gene product] [HPRD, NetworKIN, PhosphoPoint, PhosphoSite, REACH, Sparser, iPTMnet, phosphoELM; PMID 14532112, 17570479, 20137952, 20713986, 27554857, 28251354, 30664308, 32294157, 8999969, 24309511, 30683702]
- PRKCD (Protein kinase C delta type) inhibits [this gene product] [HPRD, HPRD-phos, InnateDB, PhosphoPoint, PhosphoSite, SIGNOR, iPTMnet, phosphoELM; PMID 19651622, 20068231, 8647875, 8999969]
- FN1 (Fibronectin) acts on [this gene product] [Lit-BM-17, REACH, Sparser; PMID 19738201, 22264292]
- Signalling regulators without a cited paper, each acts on [this gene product]: PRKCB, PRKCE, PRKCG [HPRD, PhosphoSite, phosphoELM]
- CREB1 (Cyclic AMP-responsive element-binding protein 1) induces transcription of [this gene product] [ExTRI, NTNU.Curated; PMID 19340314]
- CTNNB1 (Catenin beta-1) induces transcription of [this gene product] [TFactS; PMID 17638895]
- SMAD4 (SMAD family member 4) induces transcription of [this gene product] [ExTRI, NTNU.Curated; PMID 24235142]
- STAT3 (Signal transducer and activator of transcription 3) induces transcription of [this gene product] [ExTRI, IntAct, NTNU.Curated, DoRothEA confidence D; PMID 21937440]
- Transcription factors without a cited paper, each regulates transcription of [this gene product]: NFKB1 [IntAct, ReMap, DoRothEA confidence B]
- hsa-miR-145 targets the mRNA of [this gene product] [miRTarBase, miRecords; PMID 20160723, 21258769, 21351259, 24642628, 25816323, 26010149, 26173501, 26309531, 26647829, 27508031]
- hsa-miR-133a-3p targets the mRNA of [this gene product] [miRTarBase; PMID 20160723, 21351259, 22292984, 25621061, 26173501]
- hsa-miR-133b targets the mRNA of [this gene product] [miRTarBase; PMID 21351259, 25433493, 27900045]
- hsa-miR-143 targets the mRNA of [this gene product] [miRTarBase; PMID 22457808, 32027760]
- hsa-miR-326 targets the mRNA of [this gene product] [miRTarBase; PMID 26359764, 32493389]
- hsa-miR-133a-5p targets the mRNA of [this gene product] [miRTarBase; PMID 25815687]
- hsa-miR-145-3p targets the mRNA of [this gene product] [miRTarBase; PMID 32027760]
- hsa-miR-191 targets the mRNA of [this gene product] [miRTarBase; PMID 23505378]
- hsa-miR-24-3p targets the mRNA of [this gene product] [miRTarBase; PMID 26503504]
- hsa-miR-585-3p targets the mRNA of [this gene product] [miRTarBase; PMID 35602576]
- Phosphorylation at Ser39 by PRKCD [HPRD, KEA, PhosphoSite, SIGNOR, phosphoELM; PMID 19651622, 20068231, 8647875, 8999969]; PRKCA [HPRD, PhosphoSite, REACH, Sparser, phosphoELM; PMID 24309511, 30683702]; PRKCB [HPRD, PhosphoSite, phosphoELM]; PRKCG [HPRD, PhosphoSite, phosphoELM]; PRKCE [HPRD, PhosphoSite, phosphoELM]
- Binding partners, no direction known: ACTA1 [HPRD, InnateDB, SPIKE; PMID 8999969, 16189514]; ACTC1 [HPRD, SPIKE; PMID 12139639, 16189514]; DNAJB9 [HPRD, SPIKE; PMID 16169070]; NGFR [HPRD, Lit-BM-17; PMID 12789270]; RAB1A [HPRD, SPIKE; PMID 16169070]; YWHAZ [HINT, SPIKE; PMID 15161933, 20603015]

Intercellular roles and location: intracellular
SIGNOR pathways: Axon guidance

Target: FSCN1
Identifier: Q16658
Protein name: Fascin